Diversity and evolution of microbial dissimilatory phosphite oxidation
The diversity and evolution of microbial dissimilatory phosphite oxidation. Sophia D. Ewens, et al. Proc Natl Acad Sci U S A. 2021 Mar 16;118(11):e2020024118. PMC7980464, F4

Metabolic model of energy conservation by Desulfomonilia_A DPOMs [adapted from Figueroa et al. ()]. Reactions are diagramed in their hypothesized locations in relation to the inner membrane (IM) and outer membrane (OM) of a bacterial cell. Dashed lines represent mechanisms that have not been biochemically confirmed. Balanced equations are provided for phosphite oxidation and CO2 reduction to d-lactate. Dissimilatory phosphite oxidation proteins: 1) PtdC, phosphite-phosphate antiporter; 2) PtxDE-PtdFHI, putative phosphite dehydrogenase protein complex. CO2 reduction (reductive glycine pathway) proteins: 3) FdhAB/FdoGHI, formate dehydrogenase; 4) Fhs, formate:tetrahydrofolate (THF) ligase; 5) FolD, methylene-THF dehydrogenase/methenyl-THF cyclohydrolase; 6) glycine cleavage system (GcvH, lipoyl-carrier protein; GcvPAB, glycine dehydrogenase; GcvT, aminomethyltransferase; Lpd, dihydrolipoyl dehydrogenase); 7) GlyA, serine hydroxymethyltransferase; 8) SdaA/IlvA, serine dehydratase/threonine dehydratase; 9) LdhA, d-lactate dehydrogenase. Energy conversion proteins: 10) ATP synthase complex; 11) Rnf, sodium-translocating ferredoxin:NAD oxidoreductase complex; 12) NfnAB, NAD-dependent ferredoxin:NADP oxidoreductase.
